Candidate Homo sapiens genes, from OCR of the figure and alias matching: MBOAT1, WAS, GPX4

Caption: The research timeline of ferroptosis can be divided into distinct phases. The initial phase (1980–2012) marked the discovery of the xCT system and the emergence of RAS mutation-selective compounds. It was not until 2012 that Dixon formally defined the phenomenon as ferroptosis. The subsequent period (2013–2024) has witnessed the identification of key regulatory pathways, such as GSH-GPX4 and GSH1-BH4, with anticipation for further novel applications of ferroptosis research in the coming years
Paper: Endothelial ferroptosis: a novel mechanism and therapeutic target in diabetic microvascular complications. Zhongyin Xie, et al. Mol Med. 2026;32(NA). PMC13088494, F1
Pathway figure: Research timeline of ferroptosis can be divided into distinct phases
